Reaction: Pseudomonas Lipid A Disaccharide + ATP = ADP + Pseudomonas aeruginosa Lipid A precursor
Not balanced or not checked.

The same reaction in each source database:
- ModelSEED: ATP + Pseudomonas Lipid A Disaccharide = ADP + H+ + Pseudomonas aeruginosa Lipid A precursor

Names: Pseudomonas Tetraacyldisaccharide 4'kinase; PA_TDSK

Source identifiers: ModelSEED rxn13880
MetaNetX MNXR137793
